Organism: Homo sapiens
Source: PhosphoSitePlus regulatory sites

Modified sites with a known effect (1):
- S238 phosphorylation: AEIKMSLsMTSITSA | function: molecular association, regulation | protein binding: APP (induced) | PMID 19222704

Protein: APBA2 (amyloid beta precursor protein binding family A member 2)
Protein type: Adaptor/scaffold
UniProt: Q99767
